hornerin
KEGG ortholog K23757
Symbol: HRNR, FLG3, S100A18

Pathways
- Cornified envelope formation (map04382)

Functional classification
- KEGG Orthology (KO) > Brite Hierarchies > Protein families: signaling and cellular processes > Domain-containing proteins not elsewhere classified
- Domain-containing proteins not elsewhere classified > EF-hand domain-containing proteins > S100 proteins

Genes in model organisms
- Homo sapiens (human): HRNR
- Mus musculus (house mouse): Hrnr

Cross-references
- TC: 8.A.81.1

References
- Takaishi M et al. Identification of human hornerin and its expression in regenerating and psoriatic skin. J Biol Chem 280:4696-703 (2005) doi:10.1074/jbc.M409026200
